kif5bb (ZFIN:ZDB-GENE-070629-4)
GO-CAM causal activity model. Organism: Danio rerio.

Annotated activities:
- kif5bb acts causally upstream of or within cartilage development [genetic interaction: PMID 28715414]
- kif5bb acts causally upstream of or within bone morphogenesis [genetic interaction: PMID 28715414]
- kif5bb acts causally upstream of or within skeletal muscle tissue development [genetic interaction: PMID 28715414]